Non-alcoholic fatty liver disease
Key event 2019, AOP-Wiki

Level of organisation: Individual
Upstream events: Inhibition, Liver regeneration; Increase, Liver steatosis

Part of:
- PM2.5-related AOP frameworks on liver diseases (AOP 454, as key event)
- DBDPE-induced DNA damage increase in liver leading to Non-alcoholic fatty liver disease via liver steatosis and inhibition of regeneration (AOP 591, as adverse outcome)